Enzyme: N8-acetylspermidine oxidase (propane-1,3-diamine-forming)
EC 1.5.3.15
Class: Oxidoreductases > Acting on the CH-NH group of donors > With oxygen as acceptor
Systematic name: N8-acetylspermidine:oxygen oxidoreductase (propane-1,3-diamine-forming)

[Reaction]
  N8-acetylspermidine + O2 + H2O = propane-1,3-diamine + 4-acetamidobutanal + H2O2

[Reactions in KEGG]
  N8-Acetylspermidine + Oxygen + H2O <=> 1,3-Diaminopropane + N4-Acetylaminobutanal + Hydrogen peroxide (R09075)

[Substrates]
  N8-acetylspermidine; O2; H2O

[Products]
  propane-1,3-diamine; 4-acetamidobutanal; H2O2

[Comment]
  Also active with N1-acetylspermine, weak activity with N1,N12-diacetylspermine. No activity with diaminopropane, putrescine, cadaverine, diaminohexane, norspermidine, spermine and spermidine. Absence of monoamine oxidase (EC 1.4.3.4) activity. Differs in specificity from EC 1.5.3.13 (N1-acetylpolyamine oxidase), EC 1.5.3.14 (polyamine oxidase (propane-1,3-diamine-forming)), EC 1.5.3.16 (spermine oxidase) and EC 1.5.3.17 (non-specific polyamine oxidase).

[History]
  EC 1.5.3.15 created 2009

[References]
  Shukla OP et al. Polyamine oxidase from Acanthamoeba culbertsoni specific for N8-acetylspermidine. Mol Biochem Parasitol 51:91-8 (1992) PMID:1565141
